# advillin
KEGG ortholog K08017
Symbol: AVIL

Diseases:
  Nephrotic syndrome (H01657)

Functional classification:
  KEGG Orthology (KO) > Brite Hierarchies > Protein families: signaling and cellular processes > Cytoskeleton proteins
  Cytoskeleton proteins > Eukaryotic cytoskeleton proteins > Actin filaments / Microfilaments > Actin-binding proteins > Gelsolin / villin

Genes in model organisms:
  Homo sapiens (human): AVIL
  Mus musculus (house mouse): Avil
  Rattus norvegicus (rat): Avil
  Danio rerio (zebrafish): avil

References:
  Marks PW et al. Advillin (p92): a new member of the gelsolin/villin family of actin regulatory proteins. J Cell Sci 111 ( Pt 15):2129-36 (1998) PMID:9664034
